Organism: Homo sapiens
Source: CORUM
Cell line: lymphocyte
Purification: coimmunoprecipitation
Reference: PMID 15125833

Subunits (1):
- MALT1 (MALT1 paracaspase): Mucosa-associated lymphoid tissue lymphoma translocation protein 1

Complex: MALT1 homo-oligomer complex
TRAF6 ubiquitin ligase and TAK1 protein kinase mediate IKK activation by MALT1 and BCL10 in lymphocytes. Only oligomers of MALT1 and BCL10 can activate IKK in vitro. MALT1 oligomers bind to TRAF6, induce TRAF6 oligomerization, and activate the ligase activity of TRAF6 to polyubiquinate NEMO. These results reveal an oligomerization-ubiquination-phosphorylation cascade that culminates in NF-kappaB activation in T lymphocytes. MALT1 (824 aa) = splice variant/isoform.
Functions: enzyme activator activity; positive regulation of catalytic activity; protein complex oligomerization
